Target: CXCR4
Class: G protein-coupled receptor
Family: Chemokine receptors
Genes: human CXCR4; mouse Cxcr4; rat Cxcr4

Ligands:
- Endogenous: CXCL12α [CXCL12] (agonist; pIC50 9.3; human; PMID 30476826)
- Endogenous: CXCL12α [CXCL12] (agonist, full agonist, selective; pKd 7.7-8.2; human; PMID 9551924, 9712844)
- Endogenous: CXCL12β [CXCL12] (agonist, full agonist, selective; pKd 7.9; human; PMID 9551924)
- Endogenous: CXCL12δ [CXCL12] (agonist; human; PMID 16626895)
- Endogenous: CXCL12ε [CXCL12] (agonist; human; PMID 16626895)
- Endogenous: CXCL12γ [CXCL12] (agonist; human; PMID 16626895, 18648536)
- Endogenous: CXCL12φ [CXCL12] (agonist; human; PMID 16626895)
- Approved drug: mavorixafor (antagonist, selective; pIC50 7.9; human; PMID 20297846)
- Approved drug: mavorixafor (antagonist; pKi 8.0; human; PMID 18768385)
- Approved drug: motixafortide (antagonist; pIC50 9.0; human; PMID 14649897)
- Approved drug: plerixafor (antagonist; pIC50 6.2; human; PMID 16815309)
- Approved drug: plerixafor (antagonist; pKi 7.0; human; PMID 11923301)
- Approved drug: plerixafor (antagonist; pKi 6.7; human; PMID 30476826)
- ALX40-4C (agonist, partial agonist, selective; pIC50 6.1; human; PMID 11923301)
- CXCL12-(1-17) (agonist, full agonist; pKi 6.1; human; PMID 9712844)
- CXCL12-(1-9) (agonist, full agonist; pKi 4.9; human; PMID 9712844)
- CXCL12-(1-9) dimer (agonist, full agonist; pKi 6.1; human; PMID 9712844)
- CXCL122 (dimer) (agonist, partial agonist; pKd 6.0; human; PMID 21990345)
- CXCL12H25R (monomer) (agonist; pKd 7.8; human; PMID 21990345)
- X4-HIV-1 gp120 (agonist, selective; human)
- X4-HIV-1 gp120 (agonist; human)
- [125I]CXCL12α (human) (agonist, full agonist; pKd 7.4; human; PMID 18768385)
- [125I]CXCL12α (human) (agonist, full agonist; pKd 8.1-8.4; human; PMID 9551924, 11104827)
- [125I]CXCL12β (human) (agonist, full agonist; pKd 7.9; human; PMID 9551924)
- CX549 (antagonist; pIC50 7.3; human; PMID 27938478)
- CXCR4 antagonist 22 (antagonist; pIC50 6.3; human; PMID 30476826)
- HIV-Tat (antagonist, selective; human)
- SDF-1, 1-9[P2G] dimer (antagonist; pKi 5.6; human; PMID 9712844)
- SDF1 P2G (antagonist; pKd 8.1; human; PMID 9384579)
- T134 (antagonist, selective; pIC50 8.4; human; PMID 9918823)
- T140 (antagonist, inverse agonist; pIC50 7.8-8.6; human; PMID 11923301, 9918823)
- T22 (antagonist; pIC50 7.3; human; PMID 9918823)
- TIQ-15 (antagonist; pIC50 8.2; human; PMID 29350534)
- balixafortide (antagonist; human; PMID 28049490)
- compound 46c [PMID: 29350534] (antagonist; pIC50 7.8; human; PMID 29350534)
- compound 46c [PMID: 29350534] (antagonist; pIC50 8.0; mouse; PMID 29350534)
- compound XVI [PMID: 38863440] (antagonist; pIC50 8.5; human; PMID 38863440)
- dCX1_001 (antagonist; pIC50 7.6; human)
- isothiourea-1a (antagonist; pIC50 7.3; rat; PMID 19053768)
- isothiourea-1a (antagonist; pIC50 7.3; human; PMID 19053768)
- isothiourea-1a (antagonist; pEC50 8.0; human; PMID 19053768)
- isothiourea-1t (antagonist; pIC50 8.0-8.1; human; PMID 19053768, 30476826)
- isothiourea-1t (antagonist; pEC50 9.0; human; PMID 19053768)
- isothiourea-1t (antagonist; pIC50 8.0; rat; PMID 19053768)
- vMIP-II (antagonist; pIC50 8.2; human; PMID 9287217)
- ulocuplumab (antibody, binding, selective; pEC50 8.6; human)